4-coumarate degradation (anaerobic)

Source: MetaCyc pathway diagram

Identifier: PWY-7046

Processes:
1. 4-coumarate + ATP + coenzyme A => 4-coumaroyl-CoA + diphosphate + AMP
   catalysed by: 4CL3; 4-coumarate coenzyme A ligase 1; 4CL2; sinapate coenzyme A ligase / 4-coumarate coenzyme A ligase; 4-coumarate--CoA ligase 1; 4-coumarate coenzyme A ligase; cinnamate:CoA ligase [peroxisome]; FerA; CouB; cinnamate:CoA ligase [peroxisome] (needs or is activated by K+ [peroxisome], Mg2+ [peroxisome]); 4-coumarate coenzyme A ligase (needs or is activated by Mg2+)
2. 4-coumaroyl-CoA + H2O => 3S-(4-hydroxyphenyl)-3-hydroxy-propanoyl-CoA
   catalysed by: CouA
3. 3S-(4-hydroxyphenyl)-3-hydroxy-propanoyl-CoA => acetyl-CoA + 4-hydroxybenzaldehyde
   catalysed by: CouA
4. 4-hydroxybenzaldehyde + H2O + NAD(P)+ => 2 H+ + NAD(P)H + 4-hydroxybenzoate
5. ATP + coenzyme A + 4-hydroxybenzoate => diphosphate + AMP + 4-hydroxybenzoyl-CoA
   catalysed by: 4-hydroxybenzoate-CoA ligase (inhibited by 2,4-dihydroxybenzoate); HbaA
6. 4-hydroxybenzoyl-CoA + a reduced 2[4Fe-4s] ferredoxin + 2 H+ => benzoyl-CoA + H2O + an oxidized 2[4Fe-4s] ferredoxin
   catalysed by: 4-hydroxybenzoyl-CoA reductase (HcrC, HcrA, HcrB); 4-hydroxybenzoyl-CoA reductase (HbaC, HbaD, HbaB)
